Automatic matches of the figure's words to Homo sapiens gene names (unchecked): IDH2, MAL, FH, NNT, PC, CS, ME3, CIT, NOX4, ME1, FASN, IDH1

Caption: Pyruvate-based redox shuttles transfer matrix NADH equivalents to elevate cytosolic NADPH. (A) The pyruvate/malate redox shuttle (green arrows) and pyruvate/citrate shuttle (violet arrows). The pyruvate/malate redox shuttle bypasses PDH and the concomitant entry of the resulting acetyl-CoA into the Krebs cycle via the CS. This bypass exists due to the PC reaction producing OAA. Conditions upon glucose intake into pancreatic β-cells allow the reversed reaction of the matrix MDH2 that produces malate from oxaloacetate at the expense of NADH, which is converted to NAD+. That is why redox equivalents of NADH are transferred into cytosolic NADPH. The transfer is achieved by malate export via the “2-OGC” (SLC25A11) (), where it is exchanged for 2OG, which is then imported to the matrix. The exported malate increases the cytosolic malate pool, which can be consumed by the ME1 reaction, driven by NADP+ and thus increasing the cytosolic NAPDH pool (, ). This reaction direction is driven by an instant return of pyruvate to the mitochondrial matrix ensured by the pyruvate carrier (MPC1 and MPC2, providing pyruvate-H+ symport). In this way, the cycle is achieved. The pyruvate/citrate shuttle is enabled by the citrate export from the matrix after the CS reaction (). This truncated Krebs cycle has been confirmed using 13C-tracing, demonstrating that high amounts of the cytosolic citrate originate from glucose-derived acetyl-CoA (). Citrate is exported by the citrate carrier (“Cit C”; SLC25A1), enabling citrate antiport with malate. Together with the pyruvate/malate redox shuttle, malate cycling occurs. The exported citrate is split in the cytosol by the ACL with CoA, yielding oxaloacetate and acetyl-CoA. The cytosolic isoform of MDH1 then converts oxaloacetate into malate, which is again used by ME1 to produce NADPH and pyruvate, which is finally imported back to the matrix. The ACL reaction and hence shuttle operation is minor compared with the acetoacetate pathway operating upon GSIS (). Under low glucose conditions, levels of short-chain acyl-CoA are preserved. (B) The pyruvate/isocitrate shuttle (orange arrows) exists when the reductive carboxylation reaction of matrix IDH2 takes place. Unlike IDH3, which is the regular Krebs cycle enzyme providing NADH, IDH2 in a “forward” oxidative decarboxylation mode uses NADP+ plus citrate and produces NADPH and 2OG in the matrix. At high [glucose], such conditions are established instead to facilitate the reverse IDH2 reaction, which is the NADPH-driven reductive carboxylation of 2OG in the presence of CO2 (). This is also facilitated by the Krebs cycle truncation, leaving a slow aconitase reaction and isocitrate formation so that the reverse IDH2 reaction occurs. The citrate carrier finally exports isocitrate to the cytosol, exchanging it for imported malate. The enhanced isocitrate pool in the β-cell cytosol is concomitantly consumed by the cytosolic IDH1, ensuring the NADP+-driven oxidative decarboxylation of isocitrate to 2OG, yielding NADPH (). As a result, IDH1 within this shuttle contributes to another portion of the cytosolic NADPH increase upon GSIS (). 2OG, as with the pyruvate/malate shuttle, is imported to the matrix, being exchanged for malate again by the oxoglutarate carrier. 2OG thus contributes to the mitochondrial matrix 2OG pool, consumed massively by the 2OGDH complex within the Krebs cycle. However, a portion of the matrix 2OG pool is used for another cycle of this shuttle, that is, for IDH2-mediated reductive carboxylation. 2OG, 2-oxoglutarate; 2OGC, 2-oxoglutarate carrier, mitochondrial; 2OGDH, 2-oxoglutarate dehydrogenase; ACL, ATP citrate lyase; ACO, aconitase; Cit C, citrate carrier, mitochondrial; CoA, coenzyme-A; CS, citrate synthase; F6P, fructose-6-phosphate; FASN, fatty acid synthase; FH, fumarate hydratase; IDH1, isocitrate dehydrogenase 1, cytosolic NADP+ dependent; IDH2, isocitrate dehydrogenase 2, mitochondrial NADP+ dependent; IDH3, isocitrate dehydrogenase 3, cytosolic NAD+ dependent; MDH, malate dehydrogenase; ME1, malic enzyme 1, cytosolic; OAA, oxaloacetate; PC, pyruvate carboxylase; PDH, pyruvate dehydrogenase; PyrC, pyruvate carrier, mitochondrial.
Paper: Contribution of Mitochondria to Insulin Secretion by Various Secretagogues. Petr Ježek, et al. Antioxid Redox Signal.  May 2022;36(13-15):920-952. PMC9125579, F5
Pathway figure: Contribution of Mitochondria to Insulin Secretion by Various Secretagogues
